Kinetic measurements of one enzymatic reaction
Rattus norvegicus: phosphatidate phosphatase (EC 3.1.3.4). Source: Identification and subcellular localization of sphinganine-phosphatases in rat liver (PMID 7575445).
  forward direction; tissue liver; rate law Michaelis-Menten; pH 5, 37 °C; Km(Ceramide 1-phosphate) 6.7e-05 M, Vmax 5.333e-07 mol s^-1 g^-1
  forward direction; tissue liver; inhibited by Sodium fluoride; IC50(NaF) 0.004 M, concentration(Ceramide 1-phosphate) 2e-05 M
  forward direction; tissue liver; inhibited by Triton X-100; concentration(Ceramide 1-phosphate) 2e-05 M, IC50(Triton X-100) 0.01
  forward direction; tissue cerebrum; specific enz. activity 1.277e-09 mol s^-1 g^-1, specific enz. activity 1.333e-08 mol s^-1 g^-1, concentration(Ceramide 1-phosphate) 2e-05 M
  forward direction; tissue cerebellum; specific enz. activity 1.683e-08 mol s^-1 g^-1, concentration(Ceramide 1-phosphate) 2e-05 M, specific enz. activity 1.717e-09 mol s^-1 g^-1
  forward direction; tissue lung; specific enz. activity 3.267e-10 mol s^-1 g^-1, concentration(Ceramide 1-phosphate) 2e-05 M, specific enz. activity 2.833e-09 mol s^-1 g^-1
  forward direction; tissue intestinal mucosa; specific enz. activity 5.783e-10 mol s^-1 g^-1, specific enz. activity 8.833e-09 mol s^-1 g^-1, concentration(Ceramide 1-phosphate) 2e-05 M
  forward direction; tissue skeletal muscle; specific enz. activity 5e-10 mol s^-1 g^-1, specific enz. activity 3.167e-11 mol s^-1 g^-1, concentration(Ceramide 1-phosphate) 2e-05 M
  forward direction; tissue heart; specific enz. activity 1.833e-09 mol s^-1 g^-1, specific enz. activity 2.133e-10 mol s^-1 g^-1, concentration(Ceramide 1-phosphate) 2e-05 M
  forward direction; tissue testis; concentration(Ceramide 1-phosphate) 2e-05 M, specific enz. activity 4.5e-09 mol s^-1 g^-1, specific enz. activity 3.017e-10 mol s^-1 g^-1
  forward direction; tissue kidney; specific enz. activity 7.067e-10 mol s^-1 g^-1, specific enz. activity 4.833e-09 mol s^-1 g^-1, concentration(Ceramide 1-phosphate) 2e-05 M
  forward direction; tissue spleen; concentration(Ceramide 1-phosphate) 2e-05 M, specific enz. activity 5.833e-09 mol s^-1 g^-1, specific enz. activity 7.5e-10 mol s^-1 g^-1
  forward direction; tissue liver; specific enz. activity 9.267e-10 mol s^-1 g^-1, specific enz. activity 5.167e-09 mol s^-1 g^-1, concentration(Ceramide 1-phosphate) 2e-05 M

Reaction: H2O + Ceramide 1-phosphate <-> Phosphate + N-Acylsphingosine (SABIO-RK)
Pathways: Metabolic pathways; Sphingolipid metabolism
KEGG Reaction: R06522
MetaNetX Reaction: MNXR149612
Rhea Reaction: 33744